Reaction: 5-methyl-phenazine-1-carboxylate + NADH + 2 H(+) + O2 = CO2 + pyocyanin + NAD(+) + H2O
Mass and charge balanced.
Compounds:
- 5-methyl-phenazine-1-carboxylate (MNXM10328; chebi:62221), C14H10N2O2, charge 0, SMILES C[N+]1=C2C=CC=C(C(=O)[O-])C2=NC2=C1C=CC=C2
- NADH (MNXM10; chebi:57945), C21H27N7O14P2, charge -2, SMILES NC(=O)C1=CN([C@@H]2O[C@H](COP(=O)([O-])OP(=O)([O-])OC[C@H]3O[C@@H](N4C=NC5=C4N=CN=C5N)[C@H](O)[C@@H]3O)[C@@H](O)[C@H]2O)C=CC1
- H(+) (MNXM1; mnx:PROTON), H, charge 1, SMILES [H+]
- O2 (MNXM735438; chebi:15379), O2, charge 0, SMILES O=O
- CO2 (MNXM13; chebi:16526), CO2, charge 0, SMILES O=C=O
- pyocyanin (MNXM732503; chebi:62220), C13H11N2O, charge 1, SMILES C[N+]1=C2C=CC=C(O)C2=NC2=C1C=CC=C2
- NAD(+) (MNXM8; chebi:57540), C21H26N7O14P2, charge -1, SMILES NC(=O)C1=CC=C[N+]([C@@H]2O[C@H](COP(=O)([O-])OP(=O)([O-])OC[C@H]3O[C@@H](N4C=NC5=C4N=CN=C5N)[C@H](O)[C@@H]3O)[C@@H](O)[C@H]2O)=C1
- H2O (WATER; mnx:WATER), H2O, charge 0, SMILES [H]O[H]

The same reaction in each source database:
- KEGG: 5-Methylphenazine-1-carboxylate + NADH + Oxygen <=> Pyocyanine + NAD+ + CO2 + H2O
- MetaCyc: 5-methylphenazine-1-carboxylate + NADH + dioxygen + 2 H+ => pyocyanin + NAD+ + CO2 + H2O
- Rhea: 5-methyl-phenazine-1-carboxylate + NADH + O2 + 2 H(+) = pyocyanin + CO2 + NAD(+) + H2O
- ModelSEED: NADH + O2 + 2 H+ + 5-methyl-phenazine-1-carboxylate = H2O + NAD + CO2 + Pyocyanine

Names: 5-methylphenazine-1-carboxylate,NADH:oxygen oxidoreductase (1-hydroxylating, decarboxylating); pyocyanin hydroxylase; RXN-11898.c; 5-methylphenazine-1-carboxylate 1-monooxygenase
EC numbers: 1.14.13.-; 1.14.13.218 (5-methylphenazine-1-carboxylate 1-monooxygenase)
Source identifiers: KEGG R11346, MetaCyc RXN-11898, Rhea 48976, ModelSEED rxn22220
MetaNetX MNXR117215
